Organism: Bacillus velezensis (strain DSM 23117 / BGSC 10A6 / LMG 26770 / FZB42) (Bacillus amyloliquefaciens subsp. plantarum)

Sub-pathway: 1,4-dihydroxy-2-naphthoate from chorismate
Step 2 of 7: 2-succinyl-5-enolpyruvyl-6-hydroxy-3-cyclohexene-1-carboxylate synthase, gene menD (RBAM_027800), UniProt A7Z812, EC 2.2.1.9
  isochorismate + 2-oxoglutarate + H(+) = 5-enolpyruvoyl-6-hydroxy-2-succinyl-cyclohex-3-ene-1-carboxylate + CO2 [RHEA:25593]
  Cofactors: Mg(2+), Mn(2+), thiamine diphosphate
  Evidence for the pathway: by sequence model
Step 5 of 7: 2-succinylbenzoate--CoA ligase, gene menE (RBAM_027770), UniProt A7Z809, EC 6.2.1.26
  2-succinylbenzoate + ATP + CoA = 2-succinylbenzoyl-CoA + AMP + diphosphate [RHEA:17009]
  Function: Converts 2-succinylbenzoate (OSB) to 2-succinylbenzoyl-CoA (OSB-CoA).
  Evidence for the pathway: by sequence model

Pathway: 1,4-dihydroxy-2-naphthoate biosynthesis (quinol/quinone metabolism) in Bacillus velezensis (strain DSM 23117 / BGSC 10A6 / LMG 26770 / FZB42) (Bacillus amyloliquefaciens subsp. plantarum).
